Reaction: a deoxyribonucleic acid + an alkylated nucleobase = Alkylated-DNAs + H2O
Not balanced or not checked.
Compounds:
- a deoxyribonucleic acid (MNXM162317; metacycM:DNA-N), C10H14O14P3*4, charge -3, SMILES [*]OP(=O)([O-])OC[C@H]1O[C@@H]([*])C[C@@H]1OP(=O)([O-])OC[C@H]1O[C@@H]([*])C[C@@H]1OP(=O)([O-])O[*]
- an alkylated nucleobase (MNXM97903; metacycM:Alkylated-Bases)
- Alkylated-DNAs (MNXM491197; seedM:cpd22345), C15H21O19P4*5, charge -4, SMILES [*]OP(=O)([O-])OC[C@H]1O[C@@H]([*])C[C@@H]1OP(=O)([O-])OC[C@H]1O[C@@H]([*])C[C@@H]1OP(=O)([O-])OC[C@H]1O[C@@H]([*])C[C@@H]1OP(=O)([O-])O[*]
- H2O (WATER; mnx:WATER), H2O, charge 0, SMILES [H]O[H]

The same reaction in each source database:
- ModelSEED: H2O + Alkylated-DNAs = Alkylated-Bases + DNA-N

Names: DNA-3-methyladenine glycosylase II; 3-methyladenine DNA glycosylase II; 3.2.2.21-RXN.c; AlkA; DNA-3-methyladenine glycosidase II; alkylated-DNA glycohydrolase (releasing methyladenine and methylguanine); deoxyribonucleate 3-methyladenine glycosidase II
EC numbers: 3.2.2.21 (DNA-3-methyladenine glycosylase II)
Source identifiers: ModelSEED rxn18018
MetaNetX MNXR174398
